EC 6.3.4.13: phosphoribosylamine--glycine ligase

Other names: GARS; GAR synthetase; glycinamide ribonucleotide synthetase; phosphoribosylglycinamide synthetase
Class: Ligases (EC 6.-.-.-) > Forming carbon-nitrogen bonds (EC 6.3.-.-) > Other carbon--nitrogen ligases (EC 6.3.4.-)
Reaction catalysed:
- 5-phospho-beta-D-ribosylamine + glycine + ATP = N(1)-(5-phospho-beta-D-ribosyl)glycinamide + ADP + phosphate + H(+)
Rhea reactions: 5-phospho-beta-D-ribosylamine + glycine + ATP = N(1)-(5-phospho-beta-D-ribosyl)glycinamide + ADP + phosphate + H(+) (RHEA:17453)
Comments:
- Formerly EC 6.3.1.3.
Cofactors recorded on its proteins: Mg(2+) (113), Mn(2+) (113)
Pathways recorded on its proteins:
- Purine metabolism; IMP biosynthesis via de novo pathway; N(1)-(5-phospho-D-ribosyl)glycinamide from 5-phospho-alpha-D-ribose 1-diphosphate (118)
- Purine metabolism; IMP biosynthesis via de novo pathway; 5-amino-1-(5-phospho-D-ribosyl)imidazole from N(2)-formyl-N(1)-(5-phospho-D-ribosyl)glycinamide (13)
- Purine metabolism; IMP biosynthesis via de novo pathway; N(2)-formyl-N(1)-(5-phospho-D-ribosyl)glycinamide from N(1)-(5-phospho-D-ribosyl)glycinamide (10-formyl THF route) (7)

Swiss-Prot proteins (118 in 118 organisms):
- Agrobacterium fabrum (strain C58 / ATCC 33970) (Agrobacterium tumefaciens (strain C58)): purD (Q8UHN3)
- Allochromatium vinosum (strain ATCC 17899 / DSM 180 / NBRC 103801 / NCIMB 10441 / D) (Chromatium vinosum): purD (Q46482)
- Aquifex aeolicus (strain VF5): purD (O66949)
- Arabidopsis thaliana (Mouse-ear cress): PUR2 (P52420)
- Archaeoglobus fulgidus (strain ATCC 49558 / DSM 4304 / JCM 9628 / NBRC 100126 / VC-16): purD (O29108)
- Bacillus subtilis (strain 168): purD (P12039)
- Bos taurus (Bovine): GART (Q59A32)
- Brucella melitensis biotype 1 (strain ATCC 23456 / CCUG 17765 / NCTC 10094 / 16M): purD (Q8YFK1)
- Brucella suis biovar 1 (strain 1330): purD (Q8G2B1)
- Caldanaerobacter subterraneus subsp. tengcongensis (strain DSM 15242 / JCM 11007 / NBRC 100824 / MB4) (Thermoanaerobacter tengcongensis): purD (Q8RC54)
- Campylobacter jejuni (strain RM1221): purD (Q5HTL1)
- Campylobacter jejuni subsp. jejuni serotype O:2 (strain ATCC 700819 / NCTC 11168): purD (Q9PN47)
- Caulobacter vibrioides (strain ATCC 19089 / CIP 103742 / CB 15) (Caulobacter crescentus): purD (Q9ABD2)
- Chironomus tentans (Midge) (Camptochironomus tentans): GART (Q26255)
- Chlorobaculum tepidum (strain ATCC 49652 / DSM 12025 / NBRC 103806 / TLS) (Chlorobium tepidum): purD (Q8KBV8)
- Clostridium acetobutylicum (strain ATCC 824 / DSM 792 / JCM 1419 / IAM 19013 / LMG 5710 / NBRC 13948 / NRRL B-527 / VKM B-1787 / 2291 / W): purD (Q97J90)
- Corynebacterium ammoniagenes (Brevibacterium ammoniagenes): purD (Q9RHX4)
- Corynebacterium glutamicum (strain ATCC 13032 / DSM 20300 / JCM 1318 / BCRC 11384 / CCUG 27702 / LMG 3730 / NBRC 12168 / NCIMB 10025 / NRRL B-2784 / 534): purD (Q8NMH3)
- Cryptococcus neoformans (strain H99 / ATCC 208821 / CBS 10515 / FGSC 9487) (Cryptococcus neoformans var. grubii serotype A): ADE57 (J9VYP5)
- Deinococcus radiodurans (strain ATCC 13939 / DSM 20539 / JCM 16871 / CCUG 27074 / LMG 4051 / NBRC 15346 / NCIMB 9279 / VKM B-1422 / R1): purD (Q9RUF5)
- Dictyostelium discoideum (Social amoeba): purD (Q54GJ2)
- Drosophila melanogaster (Fruit fly): Gart (P00967)
- Drosophila pseudoobscura pseudoobscura (Fruit fly): ade3 (P16340)
- Escherichia coli (strain K12): purD (P15640)
- Escherichia coli O157:H7: purD (Q8X612)
- Escherichia coli O6:H1 (strain CFT073 / ATCC 700928 / UPEC): purD (Q8FB69)
- Fusobacterium nucleatum subsp. nucleatum (strain ATCC 25586 / DSM 15643 / BCRC 10681 / CIP 101130 / JCM 8532 / KCTC 2640 / LMG 13131 / VPI 4355): purD (Q8REV7)
- Gallus gallus (Chicken): GART (P21872)
- Haemophilus influenzae (strain ATCC 51907 / DSM 11121 / KW20 / Rd): purD (P43845)
- Halalkalibacterium halodurans (strain ATCC BAA-125 / DSM 18197 / FERM 7344 / JCM 9153 / C-125) (Bacillus halodurans): purD (Q9KF52)
- Helicobacter pylori (strain ATCC 700392 / 26695) (Campylobacter pylori): purD (O25817)
- Helicobacter pylori (strain J99 / ATCC 700824) (Campylobacter pylori J99): purD (Q9ZK07)
- Homo sapiens (Human): GART (P22102)
- Lactiplantibacillus plantarum (strain ATCC BAA-793 / NCIMB 8826 / WCFS1) (Lactobacillus plantarum): purD (Q88U30)
- Lactococcus lactis subsp. lactis (strain IL1403) (Streptococcus lactis): purD (Q9ZF44)
- Leifsonia xyli subsp. xyli (strain CTCB07): purD (Q6ACE6)
- Leptospira interrogans serogroup Icterohaemorrhagiae serovar Lai (strain 56601): purD (Q8EZT7)
- Leptospira interrogans serogroup Icterohaemorrhagiae serovar copenhageni (strain Fiocruz L1-130): purD (Q72V31)
- Listeria innocua serovar 6a (strain ATCC BAA-680 / CLIP 11262): purD (Q92AP4)
- Listeria monocytogenes serotype 4b (strain F2365): purD (Q71YQ4)
- Listeria monocytogenes serovar 1/2a (strain ATCC BAA-679 / EGD-e): purD (Q8Y6C6)
- Mesorhizobium japonicum (strain LMG 29417 / CECT 9101 / MAFF 303099) (Mesorhizobium loti (strain MAFF 303099)): purD (Q986A5)
- Methanobrevibacter smithii (strain ATCC 35061 / DSM 861 / OCM 144 / PS): purD (A5UMK4)
- Methanocaldococcus jannaschii (strain ATCC 43067 / DSM 2661 / JAL-1 / JCM 10045 / NBRC 100440) (Methanococcus jannaschii): purD (Q58347)
- Methanocella arvoryzae (strain DSM 22066 / NBRC 105507 / MRE50): purD (Q0W6Q4)
- Methanococcoides burtonii (strain DSM 6242 / NBRC 107633 / OCM 468 / ACE-M): purD (Q12X37)
- Methanococcus maripaludis (strain C5 / ATCC BAA-1333): purD (A4FZB0)
- Methanococcus maripaludis (strain C6 / ATCC BAA-1332): purD (A9A6Q7)
- Methanococcus maripaludis (strain C7 / ATCC BAA-1331): purD (A6VJ27)
- Methanococcus maripaludis (strain DSM 14266 / JCM 13030 / NBRC 101832 / S2 / LL): purD (Q6M079)
- Methanococcus vannielii (strain ATCC 35089 / DSM 1224 / JCM 13029 / OCM 148 / SB): purD (A6US04)
- Methanocorpusculum labreanum (strain ATCC 43576 / DSM 4855 / Z): purD (A2SQ86)
- Methanoculleus marisnigri (strain ATCC 35101 / DSM 1498 / JR1): purD (A3CU83)
- Methanopyrus kandleri (strain AV19 / DSM 6324 / JCM 9639 / NBRC 100938): purD (Q8TWG3)
- Methanoregula boonei (strain DSM 21154 / JCM 14090 / 6A8): purD (A7I6J7)
- Methanosarcina acetivorans (strain ATCC 35395 / DSM 2834 / JCM 12185 / C2A): purD (Q8TKT6)
- Methanosarcina barkeri (strain Fusaro / DSM 804): purD (Q465Q9)
- Methanosarcina mazei (strain ATCC BAA-159 / DSM 3647 / Goe1 / Go1 / JCM 11833 / OCM 88) (Methanosarcina frisia): purD (Q8Q0J2)
- Methanosphaera stadtmanae (strain ATCC 43021 / DSM 3091 / JCM 11832 / MCB-3): purD (Q2NI86)
- Methanothermobacter thermautotrophicus (strain ATCC 29096 / DSM 1053 / JCM 10044 / NBRC 100330 / Delta H) (Methanobacterium thermoautotrophicum): purD (O27494)
- Mus musculus (Mouse): Gart (Q64737)
- Mycobacterium bovis (strain ATCC BAA-935 / AF2122/97): purD (P65894)
- Mycobacterium leprae (strain TN): purD (Q50144)
- Mycobacterium tuberculosis (strain ATCC 25618 / H37Rv): purD (P9WHM9)
- Mycobacterium tuberculosis (strain CDC 1551 / Oshkosh): purD (P9WHM8)
- Neisseria meningitidis serogroup A / serotype 4A (strain DSM 15465 / Z2491): purD (Q9JWU6)
- Neisseria meningitidis serogroup B (strain ATCC BAA-335 / MC58): purD (Q9JXA3)
- Nostoc sp. (strain PCC 7120 / SAG 25.82 / UTEX 2576): purD (Q8YRD8)
- Pasteurella multocida (strain Pm70): purD (P57829)
- Phenylobacterium zucineum (strain HLK1): purD (B4REI0)
- Pichia angusta (Yeast) (Hansenula polymorpha): PUR25 (G8EWC8)
- Pseudomonas aeruginosa (strain ATCC 15692 / DSM 22644 / CIP 104116 / JCM 14847 / LMG 12228 / 1C / PRS 101 / PAO1): purD (Q9HUV8)
- Pseudomonas putida (strain ATCC 47054 / DSM 6125 / CFBP 8728 / NCIMB 11950 / KT2440): purD (Q88DK2)
- Pseudomonas syringae pv. tomato (strain ATCC BAA-871 / DC3000): purD (Q87VR8)
- Pyrococcus abyssi (strain GE5 / Orsay): purD (Q9UY71)
- Pyrococcus furiosus (strain ATCC 43587 / DSM 3638 / JCM 8422 / Vc1): purD (Q8U3N5)
- Pyrococcus horikoshii (strain ATCC 700860 / DSM 12428 / JCM 9974 / NBRC 100139 / OT-3): purD (O58061)
- Ralstonia nicotianae (strain ATCC BAA-1114 / GMI1000) (Ralstonia solanacearum): purD (Q8XXC4)
- Rhizobium meliloti (strain 1021) (Ensifer meliloti) (Sinorhizobium meliloti): purD (Q92RL0)
- Rhodopirellula baltica (strain DSM 10527 / NCIMB 13988 / SH1): purD (Q7UPZ8)
- Saccharomyces cerevisiae (strain ATCC 204508 / S288c) (Baker's yeast): ADE57 (P07244)
- Salmonella typhi: purD (Q8Z334)
- Salmonella typhimurium (strain LT2 / SGSC1412 / ATCC 700720): purD (P26977)
- Schizosaccharomyces pombe (strain 972 / ATCC 24843) (Fission yeast): ade1 (P20772)
- Staphylococcus aureus (strain COL): purD (Q5HH10)
- Staphylococcus aureus (strain MRSA252): purD (Q6GI10)
- Staphylococcus aureus (strain MSSA476): purD (Q6GAD9)
- Staphylococcus aureus (strain MW2): purD (Q8NX87)
- Staphylococcus aureus (strain Mu50 / ATCC 700699): purD (P65895)
- Staphylococcus aureus (strain N315): purD (P65896)
- Staphylococcus epidermidis (strain ATCC 12228 / FDA PCI 1200): purD (Q8CT26)
- Staphylococcus epidermidis (strain ATCC 35984 / DSM 28319 / BCRC 17069 / CCUG 31568 / BM 3577 / RP62A): purD (Q5HQ96)
- Streptococcus pneumoniae (strain ATCC BAA-255 / R6): purD (Q8DRM0)
- Streptococcus pneumoniae serotype 4 (strain ATCC BAA-334 / TIGR4): purD (Q97T98)
- Streptococcus pyogenes serotype M1: purD (Q9A1Y7)
- Streptococcus pyogenes serotype M18 (strain MGAS8232): purD (Q8P308)
- Streptococcus pyogenes serotype M3 (strain ATCC BAA-595 / MGAS315): purD (P0DD58)
- Streptococcus pyogenes serotype M3 (strain SSI-1): purD (P0DD59)
- Streptococcus pyogenes serotype M6 (strain ATCC BAA-946 / MGAS10394): purD (Q5XEF0)
- Streptococcus suis: purD (Q9F1S9)
- Streptomyces coelicolor (strain ATCC BAA-471 / A3(2) / M145): purD (Q9RKL4)
- Synechocystis sp. (strain ATCC 27184 / PCC 6803 / Kazusa): purD (P74232)
- Thermococcus gammatolerans (strain DSM 15229 / JCM 11827 / EJ3): purD (C5A4U0)
- Thermococcus kodakarensis (strain ATCC BAA-918 / JCM 12380 / KOD1) (Pyrococcus kodakaraensis (strain KOD1)): purD (Q5JFP1)
- Thermotoga maritima (strain ATCC 43589 / DSM 3109 / JCM 10099 / NBRC 100826 / MSB8): purD (Q9X0X7)
- Vibrio cholerae serotype O1 (strain ATCC 39315 / El Tor Inaba N16961): purD (Q9KV81)
- Vibrio parahaemolyticus serotype O3:K6 (strain RIMD 2210633): purD (Q87KS8)
- Vibrio vulnificus (strain CMCP6): purD (Q8DD07)
- Vibrio vulnificus (strain YJ016): purD (Q7MGT4)
- Vigna unguiculata (Cowpea): PUR2 (P52421)
- Wigglesworthia glossinidia brevipalpis: purD (Q8D245)
- Xanthomonas campestris pv. campestris (strain ATCC 33913 / DSM 3586 / NCPPB 528 / LMG 568 / P 25): purD (Q8PD48)
- Xanthomonas citri pv. citri (strain 306): purD (Q8PQ21)
- Xylella fastidiosa (strain 9a5c): purD (Q9PC09)
- Xylella fastidiosa (strain Temecula1 / ATCC 700964): purD (Q87D59)
- Yarrowia lipolytica (strain CLIB 122 / E 150) (Yeast) (Candida lipolytica): ADE1 (Q99148)
- Yersinia pestis: purD (Q8ZAR2)
- Zymomonas mobilis subsp. mobilis (strain ATCC 31821 / ZM4 / CP4): purD (Q9FDL5)
